Relations of Homo sapiens MICU1 in HumanCyc, through Pathway Commons
Pathway Commons derived these pairs by rule from the database's reactions. Any PMIDs belong to those reactions, and may not test the pair.

MICU1 controls transport of the chemical calcium(2+) [PMID 7399049, 20693986, 21685886, 21685888, 23101630, 23409044 and 10 more].
MICU1 is in a complex with MCU [PMID 14681455, 24231807, 24514027, 31533452, 31862210, 32093523 and 2 more]; MCUB [PMID 14681455, 24231807, 31533452, 32093523, 32315830]; MICU2 [PMID 14681455, 24231807, 31533452, 32093523, 32315830, 32494073]; SMDT1 [PMID 14681455, 24231807, 24514027, 31533452, 31862210, 32093523 and 2 more].